Reaction: (3S)-hydroxyoctanedioyl-CoA + H(+) + H2O = 3-hydroxysuberic acid + CoA
Mass and charge balanced.
Compounds:
- (3S)-hydroxyoctanedioyl-CoA (MNXM146017; chebi:76333), C29H43N7O20P3S, charge -5, SMILES CC(C)(COP(=O)([O-])OP(=O)([O-])OC[C@H]1O[C@@H](N2C=NC3=C2N=CN=C3N)[C@H](O)[C@@H]1OP(=O)([O-])[O-])[C@@H](O)C(=O)NCCC(=O)NCCSC(=O)C[C@@H](O)CCCCC(=O)[O-]
- H(+) (MNXM1; mnx:PROTON), H, charge 1, SMILES [H+]
- H2O (WATER; mnx:WATER), H2O, charge 0, SMILES [H]O[H]
- 3-hydroxysuberic acid (MNXM36556; chebi:70766), C8H14O5, charge 0, SMILES O=C(O)CCCCC(O)CC(=O)O
- CoA (MNXM727276; chebi:57287), C21H32N7O16P3S, charge -4, SMILES CC(C)(COP(=O)([O-])OP(=O)([O-])OC[C@H]1O[C@@H](N2C=NC3=C2N=CN=C3N)[C@H](O)[C@@H]1OP(=O)([O-])[O-])[C@@H](O)C(=O)NCCC(=O)NCCS

The same reaction in each source database:
- BiGG: Coenzyme A + H+ + 3-Hydoxy-Suberic Acid = H2O H2O + 3-Hydoxy-Suberyl Coenzyme A
- VMH: Water + 3-Hydoxy-Suberyl Coenzyme A => h + Coenzyme A + 3-Hydoxy-Suberic Acid

Names: Formation of 3-Hydoxy-Suberic Acid

Source identifiers: BiGG 3OHSUBACx, VMH 3OHSUBACx
MetaNetX MNXR153994
